Simplified model proposing how DRT111/SFPS-mediated seed development and germination are regulated in part by interactions among members of the ABA signaling pathway and components of the light signaling pathway
SPLICEd in the Seeds: Integration of Abscisic Acid and Light Signaling in Arabidopsis. Dhineshkumar Thiruppathi. Plant Physiol. 2020 Jun;183(2):445-446. PMC7271805, F1

A simplified model proposing how DRT111/SFPS-mediated seed development and germination are regulated in part by interactions among members of the ABA signaling pathway and components of the light signaling pathway. Arrows indicate activation and T-bars represent inhibition. Solid and dashed lines represent direct and indirect regulation, respectively. AS, Alternative splicing; RRC1, REDUCED RED LIGHT RESPONSES IN cry1cry2 BACKGROUND1. The pathway shown in blue is based on , , and the pathway shown in black is based on and .

Automatic matches of the figure's words to Homo sapiens gene names (unchecked): TNFSF14, PIF1, ABI3, GRHL3
